Type: protein
Organism: Homo sapiens

Curated causal relations that act on it:
1. ETS1 (Protein C-ets-1) increases the expression of [this protein] by transcriptional regulation (indirect).
  Evidence (PMID 9595399; Homo sapiens, EAhy 926 cell): Endothelial expression of endothelin-converting enzyme-1 beta mRNA is regulated by the transcription factor Ets-1. We conclude that Ets-1 is involved in transcriptional upregulation of ECE-1 beta mRNA in E.A. hy 926 cells induced by phorbol ester.

Regulated entity: ECE1
Identifier: P42892
Protein name: Endothelin-converting enzyme 1